Reaction: 5-formimidoyltetrahydrofolate (MNXM1108550) + glycine (MNXM29) = a tetrahydrofolate (MNXM13027) + N-formimidoylglycine (MNXM1940)
Not balanced or not checked.

The same reaction in each source database:
- ModelSEED: Glycine + 5-Formiminotetrahydrofolate = Formiminoglycine + THF-GLU-N

Names: glycine formimidoyltransferase
EC numbers: 2.1.2.4 (glycine formimidoyltransferase)
Source identifiers: ModelSEED rxn41061
MetaNetX MNXR183834
